TSPAN1 (Homo sapiens): relations recorded in Comparative Toxicogenomics Database
Gene-to-gene relations here were derived automatically, often by joining two papers through a shared chemical. They need not mean that one gene acts on the other.

TSPAN1 has its expression controlled by PPARA [PMID 19710929]; TGFB1 [PMID 30165855].
TSPAN1 is affected by 17alpha-ethynylestradiol [PMID 18936297, 20170705, 26865667]; 17beta-estradiol [PMID 19484750, 30165855]; Lactic Acid [PMID 30851411]; N-nitrosodiethylamine [PMID 21527772]; Resveratrol [PMID 19167446]; S-(1,2-dichlorovinyl)-L-cysteine [PMID 35811015]; aflatoxin B1 [PMID 21641981, 30157460]; aristolochic acid A [PMID 33212167]; atrazine [PMID 22378314]; avobenzone [PMID 31016361]; benzo[a]pyrene [PMID 27901495]; birabresib [PMID 35486664]; bisphenol A [PMID 20170705]; calcitriol [PMID 26485663]; cisplatin [PMID 27392435]; coumestrol [PMID 19167446]; cyclosporin A [PMID 25562108]; dicrotophos [PMID 28302478]; formaldehyde [PMID 27664576]; genistein [PMID 26865667]; lipopolysaccharide [PMID 35811015]; methylarsonous acid [PMID 23487506]; pirinixic acid [PMID 19710929]; sunitinib [PMID 31533062].